MNXR115642: Aslfm

Reaction: D-aspartate (MNXM1364496) + beta-D-GlcNAc-(1->4)-Mur2Ac(oyl-L-Ala-gamma-D-Glu-L-Lys-D-Ala-D-Ala)-di-trans,octa-cis-undecaprenyl diphosphate (MNXM1368194) + ATP (MNXM3) = Und-PP-[beta-D-GlcNAc-(1->4)]-MurNAc-L-Ala-gamma-D-Glu-(6-N-beta-D-Asp)-L-Lys-D-Ala-D-Ala (MNXM19666) + H(+) (MNXM1) + ADP (MNXM40333) + phosphate (MNXM9)
Mass and charge balanced.
Compounds:
- D-aspartate (MNXM1364496; chebi:29990), C4H6NO4, charge -1, SMILES [NH3+][C@H](CC(=O)[O-])C(=O)[O-]
- beta-D-GlcNAc-(1->4)-Mur2Ac(oyl-L-Ala-gamma-D-Glu-L-Lys-D-Ala-D-Ala)-di-trans,octa-cis-undecaprenyl diphosphate (MNXM1368194; chebi:60033), C94H153N8O26P2, charge -3, SMILES CC(=O)N[C@H]1[C@H](O[C@H]2[C@H](O[C@H](C)C(=O)N[C@@H](C)C(=O)N[C@H](CCC(=O)N[C@@H](CCCC[NH3+])C(=O)N[C@H](C)C(=O)N[C@H](C)C(=O)[O-])C(=O)[O-])[C@@H](NC(C)=O)[C@@H](OP(=O)([O-])OP(=O)([O-])OC/C=C(/C)CC/C=C(/C)CC/C=C(/C)CC/C=C(/C)CC/C=C(/C)CC/C=C(/C)CC/C=C(/C)CC/C=C(/C)CC/C=C(\C)CC/C=C(\C)CCC=C(C)C)O[C@@H]2CO)O[C@H](CO)[C@@H](O)[C@@H]1O
- ATP (MNXM3; chebi:30616), C10H12N5O13P3, charge -4, SMILES NC1=NC=NC2=C1N=CN2[C@@H]1O[C@H](COP(=O)([O-])OP(=O)([O-])OP(=O)([O-])[O-])[C@@H](O)[C@H]1O
- Und-PP-[beta-D-GlcNAc-(1->4)]-MurNAc-L-Ala-gamma-D-Glu-(6-N-beta-D-Asp)-L-Lys-D-Ala-D-Ala (MNXM19666; metacycM:D-aspartate-peptidoglycan), C98H157N9O29P2, charge -4, SMILES CC(=O)N[C@H]1[C@H](O[C@H]2[C@H](O[C@H](C)C(=O)N[C@@H](C)C(=O)N[C@H](CCC(=O)N[C@@H](CCCCNC(=O)C[C@@H]([NH3+])C(=O)[O-])C(=O)N[C@H](C)C(=O)N[C@H](C)C(=O)[O-])C(=O)[O-])[C@@H](NC(C)=O)[C@@H](OP(=O)([O-])OP(=O)([O-])OC/C=C(/C)CC/C=C(/C)CC/C=C(/C)CC/C=C(/C)CC/C=C(/C)CC/C=C(/C)CC/C=C(/C)CC/C=C(/C)CC/C=C(\C)CC/C=C(\C)CCC=C(C)C)O[C@@H]2CO)O[C@H](CO)[C@@H](O)[C@@H]1O
- H(+) (MNXM1; mnx:PROTON), H, charge 1, SMILES [H+]
- ADP (MNXM40333; chebi:456216), C10H12N5O10P2, charge -3, SMILES NC1=NC=NC2=C1N=CN2[C@@H]1O[C@H](COP(=O)([O-])OP(=O)([O-])[O-])[C@@H](O)[C@H]1O
- phosphate (MNXM9; chebi:43474), HO4P, charge -2, SMILES [H]OP(=O)([O-])[O-]
EC numbers: 6.3.1.12 (D-aspartate ligase)

The same reaction in each source database:
- MetaCyc 6.3.1.12-RXN: Und-PP-[beta-D-GlcNAc-(1->4)]-MurNAc-L-Ala-gamma-D-Glu-L-Lys-D-Ala-D-Ala + D-aspartate + ATP => H+ + Und-PP-[beta-D-GlcNAc-(1->4)]-MurNAc-L-Ala-gamma-D-Glu-(6-N-beta-D-Asp)-L-Lys-D-Ala-D-Ala + ADP + phosphate
- ModelSEED rxn19002 (Aslfm; 6.3.1.12-RXN.c; D-aspartate ligase; D-aspartate:[beta-GlcNAc-(1->4)-Mur2Ac(oyl-L-Ala-gamma-D-Glu-L-Lys-D-Ala-D-Ala)]n ligase (ADP-forming); D-aspartic acid-activating enzyme; UDP-MurNAc-pentapeptide:D-aspartate ligase): ATP + D-Aspartate + GlcNAc-(1->4)-MurNAc(oyl-L-Ala-gamma-D-Glu-L-Lys-D-Ala-D-Ala)-diphosphoundecaprenol = ADP + Phosphate + H+ + N-acetylmuramoyl-L-alanyl-D-glutamyl-N-(beta-D-asparatyl)-L-lysyl-D-alanyl-D-alanine-diphosphoundecaprenyl-N-acetylglucosamine
